EPS15 (epidermal growth factor receptor pathway substrate 15)
Signalling relations curated in SPIKE. Organism: Homo sapiens.

Upstream: ATM regulates (effect not stated) EPS15 by phosphorylation [Matsuoka 2007, PMID 17525332]
Upstream: MYC inhibits (-) EPS15 by transcription regulation. MYC putative target genes [Zeller 2006, PMID 17093053]
Upstream: EGFR activates (+) EPS15 by phosphorylation [Confalonieri 2000, PMID 10953014]
Interacts with: STON2 [PMID 18200045]; RNF11 (Y2H) [PMID 14755250, 17145710]; AP2A1 [PMID 9049247]; SLK [PMID 17474147]; LAPTM5 (Y2H) [PMID 15231748]; NUMB [PMID 9303539]; UBQLN1 [PMID 17082820]; EPS15 [PMID 9182572]; EPS15 [PMID 9182572]; ABL1 [PMID 17474147]; NCK1 [PMID 17474147]; MTTP [PMID 17474147]; AGFG1 (Y2H) [PMID 9303539, 10613896, 17145710]; EPN1 [PMID 18200045]; EGFR (Y2H) [PMID 9049247, 17145710]; CRK (IP) [PMID 16713569]; GRB2 [PMID 17474147]; STAM2 (IP) [PMID 16713569]; NUMBL (IP) [PMID 16713569]; FYN [PMID 17474147]; HGS (IP) [PMID 16713569]